Organism: Homo sapiens
EC: 3.4.21.-
Specific function: Serine protease that cleaves preferentially after Arg residues (PubMed:22474388, PubMed:23904161, PubMed:25156428). Can also cleave after citrulline (deimidated arginine) and methylarginine residues (PubMed:25156428).
Domains: Trypsin (PF00089)

## Associated metabolites
Methylarginine

## Gene Ontology
Biological process: proteolysis
Cellular component: azurophil granule lumen; extracellular space
Molecular function: serine-type peptidase activity; heparin binding; serine-type endopeptidase activity

## References
PMID 15489334, PMID 12975309, PMID 15057824, PMID 22474388, PMID 23904161, PMID 25156428

Protein: Serine protease 57 (gene PRSS57, UniProt Q6UWY2, HMDBP12724); also called Neutrophil serine protease 4, Serine protease 1-like protein 1, NSP4